# DNA-Binding: sequence-specific;TF Gene;TF PPI
Organism: Homo sapiens
Source: Lambert2018, tfcat annot

Members (4):
- HES5, LEF1, MEOX2, NR0B1